A KEGG ortholog group

[Diseases]
- FRA12A mental retardation (H01306)

[Functional classification]
- KEGG Orthology (KO) > Brite Hierarchies > Protein families: signaling and cellular processes > Cytoskeleton proteins
- Cytoskeleton proteins > Eukaryotic cytoskeleton proteins > Microtubules > Tubulin-binding proteins > Others

This ortholog is disco-interacting protein 2 homolog B.
KEGG ortholog K24908
Symbol: DIP2B

[Genes in model organisms]
- Homo sapiens (human): DIP2B
- Mus musculus (house mouse): Dip2b
- Rattus norvegicus (rat): Dip2b
- Danio rerio (zebrafish): dip2ba, dip2bb

[Cross-references]
- GO: 0043014

[References]
- Xing ZK et al. DIP2B Interacts With alpha-Tubulin to Regulate Axon Outgrowth. Front Cell Neurosci 14:29 (2020) doi:10.3389/fncel.2020.00029
